digestive tract development enabled by dhx15 Drer
GO-CAM causal activity model. Organism: Danio rerio.
Gene products: dhx15

Activities:
1. activity of dhx15 [mutant phenotype: PMID 36775210]
   is causally upstream of or within digestive tract development [mutant phenotype: PMID 36775210]